Reaction pattern (SMIRKS) and its reactant and product patterns
[#1,#6:6][#7;X3;!$(NC1CC1)!$([N][C]=O)!$([!#8]CNC=O):1]([#1,#6:7])[#6;A;X4:2][H:3]
[$(c1ncncn1)]
[#1,#6:6][#7;X3:1]([#1,#6:7])[H:3].[#6;A:2]=O

Rule Methylammonium derivative + tertiary Amine + primary Amine + secondary Amine > Trimethylamine + Aldehyde or Ketone + secondary Amine + Aldehyde or Ketone + Aldehyde or Ketone + Amine + Aldehyde or Ketone: [#1,#6:6][#7;X3;!$(NC1CC1)!$([N][C]=O)!$([!#8]CNC=O):1]([#1,#6:7])[#6;A;X4:2][H:3]>>[#1,#6:6][#7;X3:1]([#1,#6:7])[H:3].[#6;A:2]=O